Organism: Saccharomyces cerevisiae S288C
Source: Saccharomyces Genome Database

Repressed targets (1):
- RPO21 (YDL140C), DNA-directed RNA polymerase II core subunit RPO21: Western blot, cellular response to hydroxyurea; Western blot, cellular response to UV

Regulator: WSS1
Regulator gene: YHR134W, metalloendopeptidase WSS1
